Organism: Homo sapiens

Regulation collected from pathway and interaction resources:
- TRIM28 (Transcription intermediary factor 1-beta) regulates transcription of [this gene product] [PAZAR; PMID 17542650]
- Transcription factors without a cited paper, each regulates transcription of [this gene product]: STAT1 [KEGG, PAZAR, DoRothEA confidence A]

Intercellular roles and location: intracellular

Target: ZNF669
Identifier: Q96BR6
Protein name: Zinc finger protein 669